Reaction: S-adenosyl-L-homocysteine (MNXM1102167) + H(+) (MNXM1) + (+)-pisatin (MNXM741714) = S-adenosyl-L-methionine (MNXM1363767) + (+)-6a-hydroxymaackiain (MNXM97173)
Mass and charge balanced.

The same reaction in each source database:
- KEGG: (+)-6a-Hydroxymaackiain + S-Adenosyl-L-methionine <=> Pisatin + S-Adenosyl-L-homocysteine
- MetaCyc: S-adenosyl-L-methionine + (+)-6a-hydroxymaackiain => H+ + (+)-pisatin + S-adenosyl-L-homocysteine
- Rhea: (+)-6a-hydroxymaackiain + S-adenosyl-L-methionine = (+)-pisatin + S-adenosyl-L-homocysteine + H(+)
- ModelSEED: S-Adenosyl-L-methionine + (+)-6a-Hydroxymaackiain = S-Adenosyl-homocysteine + H+ + Pisatin

Names: S-adenosyl-L-methionine:(+)-6a-hydroxymaackiain 3-O-methyltransferase; RXN-4002.c; (+)-6a-hydroxymaackiain 3-O-methyltransferase
EC numbers: 2.1.1.270 ((+)-6a-hydroxymaackiain 3-O-methyltransferase)
Source identifiers: KEGG R07750, MetaCyc RXN-4002, Rhea 35471, ModelSEED rxn23885
MetaNetX MNXR111343
